Regulon: ATHB-2 regulon
Species: Arabidopsis thaliana
Database: ATRM (Arabidopsis Transcriptional Regulatory Map)
Regulator gene: AT4G16780, homeobox protein 2

Activated targets (1):
- HFR1 (AT1G02340), basic helix-loop-helix (bHLH) DNA-binding superfamily protein: PMID 16322556
